Organism: Corynebacterium glutamicum (strain R)

Member: tRNA (guanine-N(7)-)-methyltransferase, gene trmB (cgR_2753), UniProt A4QHQ6, EC 2.1.1.33
  guanosine(46) in tRNA + S-adenosyl-L-methionine = N(7)-methylguanosine(46) in tRNA + S-adenosyl-L-homocysteine [RHEA:42708]
  Function: Catalyzes the formation of N(7)-methylguanine at position 46 (m7G46) in tRNA.
  Evidence for the pathway: by sequence model

Pathway: N(7)-methylguanine-tRNA biosynthesis (trna modification) in Corynebacterium glutamicum (strain R).
